Organism: Homo sapiens

Receptors in cell-cell communication lists:
GNAI2 (Guanine nucleotide-binding protein G(i) subunit alpha-2): listed by Baccin 2019 (via LIANA), OmniPath ligrecextra; most lists have ligand and receptor the other way round; PMID 2121366

Ligand: ADCY1
Protein name: Adenylate cyclase type 1